Reaction: H2O + N-Succinyl-glycine <-> Glycine + Succinate (SABIO-RK)

Geobacillus kaustophilus: In linear amides (EC 3.5.1), GK0924 (Q5L1H1). Source: Evolution of enzymatic activities in the enolase superfamily: N-succinylamino acid racemase and a new pathway for the irreversible conversion of D- to L-amino acids (PMID 16584181).
  - H2O + N-Succinyl-glycine => Succinate + Glycine; recombinant; pH 7.4, 25 °C; kcat/Km(N-Succinyl-glycine) 3.4e+04 ± 6000 M^-1 s^-1, kcat 5.7 ± 0.4 s^-1, Km(N-Succinyl-glycine) 0.17 ± 0.03 M